trans-2-Enoyl-OPC8-CoA (cpd15044) in ModelSEED biochemistry

formula C39H58N7O18P3S, charge -4, mass 1038.0; SMILES CC/C=C\C[C@@H]1C(=O)CC[C@@H]1CCCCC/C=C/C(=O)SCCNC(=O)CCNC(=O)[C@H](O)C(C)(C)COP(=O)([O-])OP(=O)([O-])OC[C@H]1O[C@@H](n2cnc3c(N)ncnc32)[C@H](O)[C@@H]1OP(=O)([O-])[O-]; InChIKey WDBPMRZYBZCIQE-DZXUBONNSA-J

KEGG C16328

Formed in:
- 3-Hydroxy-OPC8-CoA <=> H2O + trans-2-Enoyl-OPC8-CoA (rxn07679, EC 4.2.1.17, 4.2.1.74)
Consumed in:
- FADH2 + trans-2-Enoyl-OPC8-CoA => FAD + OPC8-CoA (rxn07678, EC 1.3.3.6)